iberin
organism not stated, Comparative Toxicogenomics Database, MeSH C082585

Iberin analog binds to protein:
- TLR2, TLR4 (PMID 25294874)

Interactions in context:
- iberin inhibits the reaction [Lipopolysaccharides promotes the reaction [TLR4 protein binds to MYD88 protein]] (PMID 25294874)
- Acetylcysteine inhibits the reaction [iberin inhibits the reaction [Pam(3)CSK(4) peptide results in increased activity of TLR2 protein]] (PMID 25294874)
- Dithiothreitol inhibits the reaction [iberin inhibits the reaction [Pam(3)CSK(4) peptide results in increased activity of TLR2 protein]] (PMID 25294874)
- iberin inhibits the reaction [Lipopolysaccharides promotes the reaction [TLR4 protein binds to TLR2 protein]] (PMID 25294874)
- iberin inhibits the reaction [Lipopolysaccharides promotes the reaction [TLR6 protein binds to TLR2 protein]] (PMID 25294874)
- iberin inhibits the reaction [Pam(3)CSK(4) peptide results in increased activity of TLR2 protein] (PMID 25294874)
- Acetylcysteine inhibits the reaction [iberin inhibits the reaction [Lipopolysaccharides results in increased activity of TLR4 protein]] (PMID 25294874)
- Dithiothreitol inhibits the reaction [iberin inhibits the reaction [Lipopolysaccharides results in increased activity of TLR4 protein]] (PMID 25294874)
- iberin inhibits the reaction [Lipopolysaccharides results in increased activity of TLR4 protein] (PMID 25294874)
